Dimethylallyl diphosphate biosynthesis in Rhodopirellula baltica (strain DSM 10527 / NCIMB 13988 / SH1)

Class: Isoprenoid biosynthesis

Sub-pathway: dimethylallyl diphosphate from (2E)-4-hydroxy-3-methylbutenyl diphosphate
Step 1 of 1: 4-hydroxy-3-methylbut-2-enyl diphosphate reductase, gene ispH (RB9288), UniProt Q7ULU1, EC 1.17.7.4
  isopentenyl diphosphate + 2 oxidized [2Fe-2S]-[ferredoxin] + H2O = (2E)-4-hydroxy-3-methylbut-2-enyl diphosphate + 2 reduced [2Fe-2S]-[ferredoxin] + 2 H(+) [RHEA:24488]
  dimethylallyl diphosphate + 2 oxidized [2Fe-2S]-[ferredoxin] + H2O = (2E)-4-hydroxy-3-methylbut-2-enyl diphosphate + 2 reduced [2Fe-2S]-[ferredoxin] + 2 H(+) [RHEA:24825]
  Cofactors: [4Fe-4S] cluster
  Function: Catalyzes the conversion of 1-hydroxy-2-methyl-2-(E)-butenyl 4-diphosphate (HMBPP) into a mixture of isopentenyl diphosphate (IPP) and dimethylallyl diphosphate (DMAPP). Acts in the terminal step of the DOXP/MEP pathway for isoprenoid precursor biosynthesis.
  Evidence for the pathway: by sequence model
